Reaction: 4-Hydroxybenzoate + UDPglucose <-> UDP + 4-(beta-D-glucosyloxy)benzoate (SABIO-RK)